(3R)-3-{[Carboxy(hydroxy)methyl]amino}fatty acid + 2-Oxoglutarate + Oxygen <=> (3R)-3-Isocyanyl-fatty acid + Succinate + 2 CO2 + 2 H2O
KEGG reaction R13013

[Equation]
(3R)-3-{[Carboxy(hydroxy)methyl]amino}fatty acid + 2-Oxoglutarate + Oxygen <=> (3R)-3-Isocyanyl-fatty acid + Succinate + 2 CO2 + 2 H2O

[Compounds]
H2O (C00001, H2O)
Oxygen (C00007, O2)
CO2 (C00011, CO2)
2-Oxoglutarate (C00026, C5H6O5)
Succinate (C00042, C4H6O4)
(3R)-3-{[Carboxy(hydroxy)methyl]amino}fatty acid (C22517, C5H8NO5R)
(3R)-3-Isocyanyl-fatty acid (C22518, C4H4NO2R)

[Enzymes]
(R)-3-[(carboxymethyl)amino]fatty acid dioxygenase/decarboxylase (EC 1.14.11.78)

[Comment]
the second step of two-step reaction (see R13014, R13012+R13013)
